Pathway figure: Formation and working of RGD-PEG-ECO/siRNA nanoparticles
Paper: Systemic Delivery of Tumor-Targeting siRNA Nanoparticles against an Oncogenic LncRNA Facilitates Effective Triple-Negative Breast Cancer Therapy. Amita M Vaidya, et al. Bioconjug Chem. ;30(3):907-919. PMC6820053, F1

Caption: Schematic representation of formation and working of RGD-PEG-ECO/siRNA nanoparticles. (a) Amino lipid carrier ECO (E) is mixed with the targeting moiety RGD-PEG-Mal followed by electrostatic condensation with siRNA molecules. Oxidation of cysteine residues (C) to form disulfide bonds and hydrophobic condensation of the oleic acid tails (O) further stabilize the formation of RGD-PEG-ECO/siRNA nanoparticles. (b) RGD-PEG-ECO/siRNA nanoparticles mediate efficient siRNA delivery by the PERC mechanism. Nanoparticles are internalized into cells by receptor-mediated endocytosis and travel through the intracellular trafficking pathway. As the pH in the endosomes decreases, the pH-sensitive amphiphilicity of the nanoparticles enables them to induce endosomal membrane destabilization and endosomal escape into the cytosol. The nanoparticles then undergo reductive dissociation, releasing the siRNA cargo into the cytoplasm where it encounters the RNAi machinery to silence the target lncRNA.
